Organism: Staphylococcus aureus (strain COL)

Sub-pathway: CO(2) and NH(3) from urea (urease route)
Step 1 of 1: Urease subunit gamma, gene ureA (SACOL2280), UniProt Q5HDS0, EC 3.5.1.5
  urea + 2 H2O + H(+) = hydrogencarbonate + 2 NH4(+) [RHEA:20557]
  Location: Cytoplasm
  Evidence for the pathway: by sequence model
Step 1 of 1: Urease subunit beta, gene ureB (SACOL2281), UniProt Q5HDR9, EC 3.5.1.5
  urea + 2 H2O + H(+) = hydrogencarbonate + 2 NH4(+) [RHEA:20557]
  Location: Cytoplasm
  Evidence for the pathway: by sequence model
Step 1 of 1: Urease subunit alpha, gene ureC (SACOL2282), UniProt Q5HDR8, EC 3.5.1.5
  urea + 2 H2O + H(+) = hydrogencarbonate + 2 NH4(+) [RHEA:20557]
  Cofactors: Ni cation
  Location: Cytoplasm
  Evidence for the pathway: by sequence model

Pathway: urea degradation (nitrogen metabolism) in Staphylococcus aureus (strain COL).
